Curated chemical-gene interactions, Comparative Toxicogenomics Database
Organism: Mus musculus

Interactions in context:
- the compound inhibits the reaction [[OPRM1 protein co-treated with Enkephalin, Ala(2)-MePhe(4)-Gly(5)-] results in increased activity of ARRB2 protein] (PMID 27556704)
- the compound binds to and results in decreased activity of OPRD1 protein (PMID 27556704)
- the compound binds to and results in increased activity of OPRM1 protein (PMID 27556704)
- OPRM1 exon mutant form results in decreased susceptibility to the compound (PMID 27556704)

Compound: mitragynine pseudoindoxyl (MeSH C121049)
